alpha-D-sedoheptulopyranose-7-phosphate phosphate-lyase (cyclizing, 2-epi-5-epi-valiolone-forming)
KEGG reaction R10937

## Equation
alpha-D-Sedoheptulopyranose 7-phosphate <=> 2-epi-5-epi-Valiolone + Orthophosphate

## Compounds
- Orthophosphate (C00009, H3PO4)
- 2-epi-5-epi-Valiolone (C17691, C7H12O6)
- alpha-D-Sedoheptulopyranose 7-phosphate (C20956, C7H15O10P)

## Substrate-product pairs
- 2-epi-5-epi-Valiolone / alpha-D-Sedoheptulopyranose 7-phosphate (RC03308)

## Pathways
- Acarbose and validamycin biosynthesis (map00525)
- Metabolic pathways (map01100)
- Biosynthesis of secondary metabolites (map01110)

## Modules
- Acarbose biosynthesis, sedoheptulopyranose-7P => acarbose (M00814)
- Validamycin A biosynthesis, sedoheptulopyranose-7P => validamycin A (M00815)

## Enzymes
- 2-epi-5-epi-valiolone synthase (EC 4.2.3.152)

## Orthologs
- 2-epi-5-epi-valiolone synthase (acbC, salQ, K19969)

## Cross-references
- RHEA: 44187
